Drug: Melia bark
KEGG drug D09126

Properties:
* Source: Melia azedarach, Melia toosendan
* Component: Toosendanin, Sendanin, Melianone, Melianol, Meliantriol, Margosin, Ascarol, Nimbin, Vanillic acid, DL-Catechol, Nimbiol, Melianin A, B

Efficacy:
* Anthelmintic

Classification:
* Risk category of Japanese OTC drugs > Second-class OTC drugs > Crude drugs > Melia bark
* Risk category of Japanese OTC drugs > Third-class OTC drugs > Crude drugs > Melia bark
* Crude drugs > Dicot plants: rosids > Meliaceae (mahogany family)

Comment:
* Meliaceae (mahogany family) Melia bark or root bark

Cross-references:
* PubChem: 96025806
